MNXR159901: O-antigen group O:30 polymerase yielding a long O antigen chain length (25 repeat units)

Reaction: Periplasmic O antigen group O:30 polysaccharide with a long chain length (25 repeat units (MNXM1092319) + 24 undecaprenyl diphosphate (MNXM1364680) = 25 Periplasmic O antigen group O:13 repeat unit on undecaprenyl diphosphate carrier (MNXM1094398)
Not balanced or not checked.
Compounds:
- Periplasmic O antigen group O:30 polysaccharide with a long chain length (25 repeat units (MNXM1092319; biggM:OA30__L)
- undecaprenyl diphosphate (MNXM1364680; chebi:53042), C55H92O7P2, charge 0, SMILES CC(C)=CCCC(C)=CCCC(C)=CCCC(C)=CCCC(C)=CCCC(C)=CCCC(C)=CCCC(C)=CCCC(C)=CCCC(C)=CCCC(C)=CCOP(=O)(O)OP(=O)(O)O
- Periplasmic O antigen group O:13 repeat unit on undecaprenyl diphosphate carrier (MNXM1094398; biggM:udcpdpglcnac_a1_3_galnac_b1_3_gal_a1_2_fuc)

The same reaction in each source database:
- BiGG OA30PL (O-antigen group O:30 polymerase yielding a long O antigen chain length (25 repeat units)): 24 Undecaprenyl diphosphate + Periplasmic O antigen group O:30 polysaccharide with a long chain length (25 repeat units = 25 Periplasmic O antigen group O:13 repeat unit on undecaprenyl diphosphate carrier
